jak1 (ZFIN:ZDB-GENE-980526-142)
GO-CAM causal activity model. Organism: Danio rerio.

Annotated activities:
- jak1 acts causally upstream of or within T cell differentiation in thymus [PMID 21562163]